Organism: Shigella dysenteriae serotype 1 (strain Sd197)

Sub-pathway: D-glyceraldehyde 3-phosphate and glycerone phosphate from D-glucose
Step 2 of 4: Glucose-6-phosphate isomerase, gene pgi (SDY_4226), UniProt Q328X7, EC 5.3.1.9
  alpha-D-glucose 6-phosphate = beta-D-fructose 6-phosphate [RHEA:11816]
  Location: Cytoplasm
  Function: Catalyzes the reversible isomerization of glucose-6-phosphate to fructose-6-phosphate.
  Evidence for the pathway: by sequence model
Step 3 of 4: ATP-dependent 6-phosphofructokinase isozyme 1, gene pfkA (SDY_3831), UniProt Q32A80, EC 2.7.1.11
  beta-D-fructose 6-phosphate + ATP = beta-D-fructose 1,6-bisphosphate + ADP + H(+) [RHEA:16109]
  Cofactors: Mg(2+)
  Regulation: Allosterically activated by ADP and other diphosphonucleosides, and allosterically inhibited by phosphoenolpyruvate.
  Location: Cytoplasm
  Function: Catalyzes the phosphorylation of D-fructose 6-phosphate to fructose 1,6-bisphosphate by ATP, the first committing step of glycolysis.
  Evidence for the pathway: by sequence model

Sub-pathway: D-glyceraldehyde 3-phosphate from glycerone phosphate
Step 1 of 1: Triosephosphate isomerase, gene tpiA (SDY_3826), UniProt Q32A84, EC 5.3.1.1
  D-glyceraldehyde 3-phosphate = dihydroxyacetone phosphate [RHEA:18585]
  Location: Cytoplasm
  Function: Involved in the gluconeogenesis. Catalyzes stereospecifically the conversion of dihydroxyacetone phosphate (DHAP) to D-glyceraldehyde-3-phosphate (G3P).
  Evidence for the pathway: by sequence model

Sub-pathway: pyruvate from D-glyceraldehyde 3-phosphate
Step 2 of 5: Phosphoglycerate kinase, gene pgk (SDY_3156), UniProt Q32BY6, EC 2.7.2.3
  (2R)-3-phosphoglycerate + ATP = (2R)-3-phospho-glyceroyl phosphate + ADP [RHEA:14801]
  Location: Cytoplasm
  Evidence for the pathway: by sequence model
Step 3 of 5: 2,3-bisphosphoglycerate-dependent phosphoglycerate mutase, gene gpmA (SDY_0702), UniProt Q32IH0, EC 5.4.2.11
  (2R)-2-phosphoglycerate = (2R)-3-phosphoglycerate [RHEA:15901]
  Function: Catalyzes the interconversion of 2-phosphoglycerate and 3-phosphoglycerate.
  Evidence for the pathway: by sequence model
Step 3 of 5: Probable phosphoglycerate mutase GpmB, gene gpmB (SDY_4656), UniProt Q327K0, EC 5.4.2.-
  (2R)-2-phosphoglycerate = (2R)-3-phosphoglycerate [RHEA:15901]
  Evidence for the pathway: by sequence model
Step 3 of 5: 2,3-bisphosphoglycerate-independent phosphoglycerate mutase, gene gpmI (SDY_4045), UniProt Q329P2, EC 5.4.2.12
  (2R)-2-phosphoglycerate = (2R)-3-phosphoglycerate [RHEA:15901]
  Cofactors: Mn(2+)
  Evidence for the pathway: by sequence model
Step 4 of 5: Enolase, gene eno (SDY_2996), UniProt Q32CD6, EC 4.2.1.11
  (2R)-2-phosphoglycerate = phosphoenolpyruvate + H2O [RHEA:10164]
  Cofactors: Mg(2+)
  Location: Cytoplasm. Secreted. Cell surface
  Function: Catalyzes the reversible conversion of 2-phosphoglycerate (2-PG) into phosphoenolpyruvate (PEP). It is essential for the degradation of carbohydrates via glycolysis.
  Evidence for the pathway: by sequence model

Pathway: glycolysis (carbohydrate degradation) in Shigella dysenteriae serotype 1 (strain Sd197).
